Organism: Escherichia coli O7:K1 (strain IAI39 / ExPEC)

Member: 3-phenylpropionate-dihydrodiol/cinnamic acid-dihydrodiol dehydrogenase, gene hcaB (ECIAI39_2742), UniProt B7NRJ0, EC 1.3.1.87
  3-(cis-5,6-dihydroxycyclohexa-1,3-dien-1-yl)propanoate + NAD(+) = 3-(2,3-dihydroxyphenyl)propanoate + NADH + H(+) [RHEA:25062]
  (2E)-3-(cis-5,6-dihydroxycyclohexa-1,3-dien-1-yl)prop-2-enoate + NAD(+) = (2E)-3-(2,3-dihydroxyphenyl)prop-2-enoate + NADH + H(+) [RHEA:25066]
  Evidence for the pathway: by sequence model
Member: 3-phenylpropionate/cinnamic acid dioxygenase ferredoxin--NAD(+) reductase component, gene hcaD (ECIAI39_2743), UniProt B7NRJ1, EC 1.18.1.3
  2 reduced [2Fe-2S]-[ferredoxin] + NAD(+) + H(+) = 2 oxidized [2Fe-2S]-[ferredoxin] + NADH [RHEA:16521]
  Cofactors: FAD
  Evidence for the pathway: by sequence model
Member: 3-phenylpropionate/cinnamic acid dioxygenase subunit beta, gene hcaF (ECIAI39_2740), UniProt B7NRI8, EC 1.14.12.19
  3-phenylpropanoate + NADH + O2 + H(+) = 3-(cis-5,6-dihydroxycyclohexa-1,3-dien-1-yl)propanoate + NAD(+) [RHEA:20357]
  (E)-cinnamate + NADH + O2 + H(+) = (2E)-3-(cis-5,6-dihydroxycyclohexa-1,3-dien-1-yl)prop-2-enoate + NAD(+) [RHEA:25058]
  Evidence for the pathway: by sequence model
Member: 3-(3-hydroxy-phenyl)propionate/3-hydroxycinnamic acid hydroxylase, gene mhpA (ECIAI39_0331), UniProt B7NK08, EC 1.14.13.127
  3-(3-hydroxyphenyl)propanoate + NADH + O2 + H(+) = 3-(2,3-dihydroxyphenyl)propanoate + NAD(+) + H2O [RHEA:24785]
  (2E)-3-(3-hydroxyphenyl)prop-2-enoate + NADH + O2 + H(+) = (2E)-3-(2,3-dihydroxyphenyl)prop-2-enoate + NAD(+) + H2O [RHEA:27846]
  Cofactors: FAD
  Evidence for the pathway: by sequence model
Member: 2,3-dihydroxyphenylpropionate/2,3-dihydroxicinnamic acid 1,2-dioxygenase, gene mhpB (ECIAI39_0330), UniProt B7NK07, EC 1.13.11.16
  3-(2,3-dihydroxyphenyl)propanoate + O2 = (2Z,4E)-2-hydroxy-6-oxonona-2,4-dienedioate + H(+) [RHEA:23840]
  (2E)-3-(2,3-dihydroxyphenyl)prop-2-enoate + O2 = (2Z,4E,7E)-2-hydroxy-6-oxonona-2,4,7-trienedioate + H(+) [RHEA:25054]
  Cofactors: Fe(2+)
  Evidence for the pathway: by sequence model
Member: 2-hydroxy-6-oxononadienedioate/2-hydroxy-6-oxononatrienedioate hydrolase, gene mhpC (ECIAI39_0329), UniProt B7NK06, EC 3.7.1.14
  (2Z,4E)-2-hydroxy-6-oxonona-2,4-dienedioate + H2O = (2Z)-2-hydroxypenta-2,4-dienoate + succinate + H(+) [RHEA:34187]
  (2Z,4E,7E)-2-hydroxy-6-oxonona-2,4,7-trienedioate + H2O = (2Z)-2-hydroxypenta-2,4-dienoate + fumarate + H(+) [RHEA:34191]
  Function: Catalyzes the cleavage of the C5-C6 bond of 2-hydroxy-6-oxononadienedioate and 2-hydroxy-6-oxononatrienedioate, a dienol ring fission product of the bacterial meta-cleavage pathway for degradation of phenylpropionic acid.
  Evidence for the pathway: by sequence model
Member: 2-keto-4-pentenoate hydratase, gene mhpD (ECIAI39_0328), UniProt B7NK05, EC 4.2.1.80
  (S)-4-hydroxy-2-oxopentanoate = (2Z)-2-hydroxypenta-2,4-dienoate + H2O [RHEA:22580]
  Cofactors: a divalent metal cation
  Evidence for the pathway: by sequence model
Member: 4-hydroxy-2-oxovalerate aldolase, gene mhpE (ECIAI39_0326), UniProt B7NK03, EC 4.1.3.39
  (S)-4-hydroxy-2-oxopentanoate = acetaldehyde + pyruvate [RHEA:22624]
  Function: Catalyzes the retro-aldol cleavage of 4-hydroxy-2-oxopentanoate to pyruvate and acetaldehyde. Is involved in the meta-cleavage pathway for the degradation of aromatic compounds.
  Evidence for the pathway: by sequence model
Member: Acetaldehyde dehydrogenase, gene mhpF (ECIAI39_0327), UniProt B7NK04, EC 1.2.1.10
  acetaldehyde + NAD(+) + CoA = acetyl-CoA + NADH + H(+) [RHEA:23288]
  Function: Catalyzes the conversion of acetaldehyde to acetyl-CoA, using NAD(+) and coenzyme A. Is the final enzyme in the meta-cleavage pathway for the degradation of aromatic compounds.
  Evidence for the pathway: by sequence model

Pathway: 3-phenylpropanoate degradation (aromatic compound metabolism) in Escherichia coli O7:K1 (strain IAI39 / ExPEC).
